EC 1.3, Acting on the CH-CH group of donors (SABIO-RK enzyme)
Class: Oxidoreductases > Acting on the CH-CH group of donors

Reactions measured:
- 2 H+ + 2 e- + 1-Chloro-2,2-bis(4'-chlorophenyl)ethylene <-> 1-Chloro-2,2-bis(4'-chlorophenyl)ethane
- Acceptor + Cyclohexane-1-carboxyl-CoA <-> Reduced acceptor + Cyclohex-1-ene-1-carboxyl-CoA
- H+ + (+)-(S)-Carvone <-> (1R,4S)-Iso-dihydrocarvone
- H+ + (-)-Carvone <-> (1R,4R)-Dihydrocarvone
- H+ + NADPH + Cyclohex-1-ene-1-carboxyl-CoA <-> NADP+ + Cyclohexane-1-carboxyl-CoA
- H+ + NADPH + 5-Hydroxycyclohex-1-ene-1-carboxyl-CoA <-> NADP+ + 5-Hydroxycyclohexane-1-carboxyl-CoA